# NAIP-CASP9 complex

Organism: Homo sapiens
Source: CORUM
Cell line: HeLa cells
Purification: coimmunoprecipitation; pull down
Reference: PMID 15280366

The ATP-induced conformational change in NAIP that leads to interaction with caspase-9 is not accompanied by a change in the oligomeric structure of NAIP. NAIP interaction with Caspase-9 is ATP-dependent.

Subunits (2):
- CASP9 (caspase 9): Caspase-9; 1 copies
- NAIP (NLR family apoptosis inhibitory protein): Baculoviral IAP repeat-containing protein 1; 4 copies

Functions: ATP-dependent protein binding; caspase binding
